EC 2.1.1.286: 25S rRNA (adenine(2142)-N(1))-methyltransferase

Other names: 25S rRNA m(1)A(2142) methyltransferase
Class: Transferases (EC 2.-.-.-) > Transferring one-carbon groups (EC 2.1.-.-) > Methyltransferases (EC 2.1.1.-)
Reaction catalysed:
- adenosine(2142) in 25S rRNA + S-adenosyl-L-methionine = N(1)-methyladenosine(2142) in 25S rRNA + S-adenosyl-L-homocysteine + H(+)
Rhea reactions: adenosine(2142) in 25S rRNA + S-adenosyl-L-methionine = N(1)-methyladenosine(2142) in 25S rRNA + S-adenosyl-L-homocysteine + H(+) (RHEA:43784)
Comments:
- In the yeast Saccharomyces cerevisiae this methylation is important for resistance toward hydrogen peroxide and the antibiotic anisomycin.

Swiss-Prot proteins (1 in 1 organisms):
- Saccharomyces cerevisiae (strain ATCC 204508 / S288c) (Baker's yeast): BMT2 (P38278)
